PNU-282987
Homo sapiens, Comparative Toxicogenomics Database, MeSH C498513

Interactions in context:
- [[1-(5-chloro-2,4-dimethoxyphenyl)-3-(5-methylisoxazol-3-yl)urea affects the activity of CHRNA7 protein] co-treated with [PNU-282987 binds to and results in increased activity of CHRNA7 protein]] results in increased uptake of Calcium (PMID 21715663)
- [1-(5-chloro-2,4-dimethoxyphenyl)-3-(5-methylisoxazol-3-yl)urea affects the activity of CHRNA7 protein] inhibits the reaction [[PNU-282987 binds to and results in increased activity of CHRNA7 protein] which results in increased phosphorylation of JAK2 protein] (PMID 21715663)
- 2-(4-morpholinyl)-8-phenyl-4H-1-benzopyran-4-one inhibits the reaction [[PNU-282987 binds to and results in increased activity of CHRNA7 protein] which results in decreased susceptibility to Okadaic Acid] (PMID 21715663)
- Bungarotoxins inhibits the reaction [[[1-(5-chloro-2,4-dimethoxyphenyl)-3-(5-methylisoxazol-3-yl)urea affects the activity of CHRNA7 protein] co-treated with [PNU-282987 binds to and results in increased activity of CHRNA7 protein]] results in increased uptake of Calcium] (PMID 21715663)
- Bungarotoxins inhibits the reaction [PNU-282987 binds to and results in increased activity of CHRNA7 protein] (PMID 21051662)
- JAK2 protein affects the reaction [[PNU-282987 binds to and results in increased activity of CHRNA7 protein] which results in decreased susceptibility to Okadaic Acid] (PMID 21715663)
- Mecamylamine inhibits the reaction [[[1-(5-chloro-2,4-dimethoxyphenyl)-3-(5-methylisoxazol-3-yl)urea affects the activity of CHRNA7 protein] co-treated with [PNU-282987 binds to and results in increased activity of CHRNA7 protein]] results in increased uptake of Calcium] (PMID 21715663)
- methyllycaconitine inhibits the reaction [[[1-(5-chloro-2,4-dimethoxyphenyl)-3-(5-methylisoxazol-3-yl)urea affects the activity of CHRNA7 protein] co-treated with [PNU-282987 binds to and results in increased activity of CHRNA7 protein]] results in increased uptake of Calcium] (PMID 21715663)
- methyllycaconitine inhibits the reaction [PNU-282987 binds to and results in increased activity of CHRNA7 protein] (PMID 21051662)
- [PNU-282987 binds to and results in increased activity of CHRNA7 protein] inhibits the reaction [Okadaic Acid results in increased expression of GSK3B protein] (PMID 21715663)
- [PNU-282987 binds to and results in increased activity of CHRNA7 protein] inhibits the reaction [Okadaic Acid results in increased expression of GSK3B protein modified form] (PMID 21715663)
- [PNU-282987 binds to and results in increased activity of CHRNA7 protein] inhibits the reaction [Okadaic Acid results in increased phosphorylation of MAPT protein] (PMID 21715663)
- [PNU-282987 binds to and results in increased activity of CHRNA7 protein] which results in decreased susceptibility to Okadaic Acid (PMID 21715663)
- [PNU-282987 binds to and results in increased activity of CHRNA7 protein] which results in increased phosphorylation of GSK3B protein (PMID 21715663)
- [PNU-282987 binds to and results in increased activity of CHRNA7 protein] which results in increased phosphorylation of JAK2 protein (PMID 21715663)
- [PNU-282987 binds to and results in increased activity of CHRNA7 protein] which results in increased uptake of Calcium (PMID 21051662)
- PNU-282987 inhibits the reaction [epibatidine binds to CHRNA7 protein] (PMID 21703337)

Effects on cell and tissue processes:
- PNU-282987 inhibits the reaction [triethyl-(beta-4-stilbenoxyethyl)ammonium inhibits the reaction [Nicotine results in increased angiogenesis]], in Lung, Microvessels, Endothelial Cells, Tumor Cells, Cultured (PMID 22198237)
